Map of protein interactivity (binding, regulation, modification) between genes revealed to be significantly associated with bladder cancer in urothelial cell samples
Bladder Cancer Associated Gene Expression Signatures Identified by Profiling of Exfoliated Urothelia. Charles J. Rosser, et al. Cancer Epidemiol Biomarkers Prev. ;18(2):444-453. PMC2729268, F2

Map of protein interactivity (binding, regulation, modification) between genes revealed to be significantly associated with bladder cancer in urothelial cell samples. Map was created by Pathway Studio (Ariadne Genomics, Inc., Rockville, MD). Red icons depict genes upregulated, Green icons depict downregulated genes. Lines depict reported interactions between proteins.

Automatic matches of the figure's words to Homo sapiens gene names (unchecked): APOE, LRP8, HHIP, F11R, ATF3, TLR2, GNB1, AGT, TFRC, PIK3CG, AMFR, GAB1, TGFBR1, ERBB2, LEPR, BMP7, EVX1
